Candidate Mus musculus genes, from OCR of the figure and alias matching: oh, nma, Pnp, nr

Caption: The NAD+biosynthetic pathways in yeast Saccharomyces cerevisiae. Budding yeast maintains the NAD+ pool by three major pathways: de novo synthesis (left panel), NA/NAM salvage (center circle) and NR salvage (right circle). NAD+ can be made by salvaging precursors such as NA, NAM and NR or by de novo synthesis from L-TRP. Yeast cells also release and re-uptake these precursors. The de novo NAD+synthesis (left panel) is mediated by Bna proteins (Bna2,7,4,5,1) leading to the production of NaMN. This pathway is inhibited by Hst1 when NAD+ is abundant and therefore is shown in gray color. The NA/NAM salvage pathway (center circle) also produces NaMN, which is then converted to NaAD and NAD+ by Nma1/2 and Qns1, respectively. NAD+ biosynthesis from the NA/NAM salvage and de novo pathways converges at the formation of NaMN. The NA/NAM salvage pathway is highlighted with bold black arrows because most yeast growth media contain abundant NA. In mammals, NAM is converted to NMN by NAM phosphoribosyl transferase, NAMPT or converted to NA by microbial nicotimidase in the gut. NR salvage (right circle) connects to the NA/NAM salvage pathway by Urh1, Pnp1 and Meu1. NR turns into NMN by Nrk1, which is then converted to NAD+ by Nma1, Nma2 and Pof1. For simplicity, NaR (nicotinic acid riboside) and NRH (reduced NR) salvage pathways, which overlap with NR salvage, are not shown in this figure. Abbreviations of NAD+ intermediates are shown in bold and italicized. NA, nicotinic acid. NAM, nicotinamide. NR, nicotinamide riboside. QA, quinolinic acid. L-TRP, l-tryptophan. NFK, N-formylkynurenine. L-KYN, l-kynurenine. 3-HK, 3-hydroxykynurenine. 3-HA, 3-hydroxyanthranilic acid. NaMN, nicotinic acid mononucleotide. NaAD, deamido-NAD+. NMN, nicotinamide mononucleotide. Abbreviations of protein names are shown in shaded ovals. Bna2, tryptophan 2,3-dioxygenase. Bna7, kynurenine formamidase. Bna4, kynurenine 3-monooxygenase. Bna5, kynureninase. Bna1, 3-hydroxyanthranilate 3,4-dioxygenase. Bna6, quinolinic acid phosphoribosyl transferase. Nma1/2, NaMN/NMN adenylyltransferase (NMNAT). Qns1, glutamine-dependent NAD+ synthetase. Npt1, nicotinic acid phosphoribosyl transferase. Pnc1, nicotinamide deamidase. Sir2 family, NAD+-dependent protein deacetylases. Urh1, Pnp1 and Meu1, nucleosidases. Nrk1, NR kinase. Isn1 and Sdt1, nucelotidases. Pho8 and Pho5, phosphatases. Pof1, NMN adenylyltransferase (NMNAT). Tna1, NA and QA transporter. Nrt1, NR transporter.
Paper: NAD+ Metabolism, Metabolic Stress, and Infection. Benjamin Groth, et al. Front Mol Biosci. 2021;8:686412. PMC8171187, F1
Pathway figure: NAD+ Metabolism, Metabolic Stress, and Infection
